Sorting and transport within the biosynthetic and endo-lysosomal pathways
Imaging and imagination: understanding the endo-lysosomal system. Eline van Meel, et al. Histochem Cell Biol. 2008 Mar;129(3):253-266. PMC2248605, Fig. 3

Sorting and transport within the biosynthetic and endo-lysosomal pathways. a Schematic representation of the interplay between the biosynthetic pathway and endo-lysosomal system depicting the main endosomal compartments that are discussed in the text. b Detailed overview of the various sorting steps at the early endosome. At the endosomal vacuole or sorting endosome, receptor–ligand complexes destined for degradation accumulate in the bilayered clathrin coat (1), upon which they are sorted into intraluminal vesicles (ILV) that form by inward budding of the vacuolar limiting membrane. Recycling cargo by default enters the membrane tubules of the tubular sorting endosome (2) from which it can recycle back to the plasma membrane via the recycling endosome, or is actively sorted towards late endosomes/lysosomes (AP-3 pathway for lysosomal membrane proteins) or TGN (AP-1 pathway). A third exit from the vacuolar endosome is provided by the endosome-to-TGN carriers (3) that mediate SNX1-dependent recycling of MPRs and sortilin to the TGN. c From the TGN, multiple pathways arise that mediate transport to the endo-lysosomal system and plasma membrane. It is still an open question to what extent these pathways use different or overlapping molecular machinery and transport carriers. AP adaptor protein complex, ER endoplasmic reticulum, M6P mannose 6-phosphate, MPR mannose 6-phosphate receptor, SAP sphingolipid activator protein, SNX1 sorting nexin 1, TGNtrans-Golgi network

Possible Homo sapiens genes, matched automatically to the figure's text: SNX1, TG, FOSL1, SKAP2, FOSL2, JUND, FOSB, JUN, JUNB, FOS
